GNAS (GNAS complex locus)
Signalling relations curated in SPIKE. Organism: Homo sapiens.

Member of: G-alpha (s) (family); GNA (family)
Upstream: MYC inhibits (-) GNAS by transcription regulation. MYC putative target genes [Zeller 2006, PMID 17093053]
Upstream: GNRHR activates (+) GNAS [Hawes 1993, PMID 8386608]
Interacts with: ACAT2 (Y2H) [PMID 17145710, 17353931]; RGS2 (IP) [PMID 16189514]; PLEKHB1 (IP) [PMID 16189514]; FSCN1 (Y2H) [PMID 17145710, 17353931]; SHMT2 (Y2H) [PMID 17145710, 17353931]; TTC1 (IP) [PMID 16189514]; GNB1 (IP) [PMID 16189514]; GNAS (IP) [PMID 17353931]; GNAS (IP) [PMID 17353931]; RUVBL1 (IP) [PMID 17353931]; PAICS (Y2H) [PMID 17145710, 17353931]